phospholipase A1
Rhea reaction RHEA:18689

Enzyme classification: EC 3.1.1.32, phospholipase A1
Equation: a 1,2-diacyl-sn-glycero-3-phosphocholine + H2O = a 2-acyl-sn-glycero-3-phosphocholine + a fatty acid + H(+)
Left side:
- a 1,2-diacyl-sn-glycero-3-phosphocholine [1,2-diacyl-sn-glycero-3-phosphocholine]: CHEBI:57643; formula C10H18NO8PR2, charge 0; SMILES [1*]C(=O)OC[C@H](COP(=O)([O-])OCC[N+](C)(C)C)OC([2*])=O
- H2O [water]: CHEBI:15377; formula H2O, charge 0; SMILES O
Right side:
- a 2-acyl-sn-glycero-3-phosphocholine [2-acyl-sn-glycero-3-phosphocholine]: CHEBI:57875; formula C9H19NO7PR, charge 0; SMILES [1*]C(=O)O[C@H](CO)COP(=O)([O-])OCC[N+](C)(C)C
- a fatty acid [fatty acid anion]: CHEBI:28868; formula CO2R, charge -1; SMILES *C(=O)[O-]
- H(+) [hydron]: CHEBI:15378; formula H, charge 1; SMILES [H+]
Reaction SMILES (left to right): [1*]C(=O)OC[C@]([H])(COP(=O)([O-])OCC[N+](C)(C)C)OC([2*])=O.[H]O[H]>>[1*]C(=O)O[C@H](CO)COP(=O)([O-])OCC[N+](C)(C)C.*C(=O)[O-].[H+]
Status: approved, chemically balanced.
Gene Ontology function: GO:0008970 glycerophospholipid phospholipase A1 activity
Cross-references: EcoCyc PHOSPHOLIPASE-A1-RXN; MetaCyc PHOSPHOLIPASE-A1-RXN; KEGG R01314
Specific form of: a 1,2-diacyl-sn-glycero-3-phosphocholine + H2O = a monoacyl-sn-glycero-3-phosphocholine + a fatty acid + H(+) (RHEA:44664); a glycerophospholipid + H2O = a 2-acyl-sn-glycero-3-phospholipid + a fatty acid + H(+) (RHEA:67424)
General form of 11 reaction(s):
- 1-hexadecanoyl-2-(9Z-octadecenoyl)-sn-glycero-3-phosphocholine + H2O = 2-(9Z-octadecenoyl)-sn-glycero-3-phosphocholine + hexadecanoate + H(+) (RHEA:38783)
- 1-(9Z-octadecenoyl)-2-hexadecanoyl-sn-glycero-3-phosphocholine + H2O = 2-hexadecanoyl-sn-glycero-3-phosphocholine + (9Z)-octadecenoate + H(+) (RHEA:38787)
- 1,2-dihexadecanoyl-sn-glycero-3-phosphocholine + H2O = 2-hexadecanoyl-sn-glycero-3-phosphocholine + hexadecanoate + H(+) (RHEA:40487)
- 1-O-(9Z)-octadecenoyl-2-O-acetyl-sn-glycero-3-phosphocholine + H2O = 2-acetyl-sn-glycero-3-phosphocholine + (9Z)-octadecenoate + H(+) (RHEA:41320)
- 1-hexanoyl-2-acyl-sn-glycero-3-phosphocholine + H2O = hexanoate + a 2-acyl-sn-glycero-3-phosphocholine + H(+) (RHEA:53496)
- 1,2-di-(9Z-octadecenoyl)-sn-glycero-3-phosphocholine + H2O = 2-(9Z-octadecenoyl)-sn-glycero-3-phosphocholine + (9Z)-octadecenoate + H(+) (RHEA:56448)
- 1-hexadecanoyl-2-nonadioyl-sn-glycero-3-phosphocholine + H2O = 2-nonadioyl-sn-glycero-3-phosphocholine + hexadecanoate + H(+) (RHEA:62464)
- 1-hexadecanoyl-2-glutaroyl-sn-glycero-3-phosphocholine + H2O = 2-glutaroyl-sn-glycero-3-phosphocholine + hexadecanoate + H(+) (RHEA:62480)
- 1-hexadecanoyl-2-(5-oxopentanoyl)-sn-glycero-3-phosphocholine + H2O = 2-(5-oxopentanoyl)-sn-glycero-3-phosphocholine + hexadecanoate + H(+) (RHEA:62484)
- 1-hexadecanoyl-2-(9-oxononanoyl)-sn-glycero-3-phosphocholine + H2O = 2-(9-oxononanoyl)-sn-glycero-3-phosphocholine + hexadecanoate + H(+) (RHEA:62488)
- 1-acyl-2-(5Z,8Z,11Z,14Z-eicosatetraenoyl)-sn-glycero-3-phosphocholine + H2O = 2-(5Z,8Z,11Z,14Z)-eicosatetraenoyl-sn-glycero-3-phosphocholine + a fatty acid + H(+) (RHEA:74247)

Enzymes curated in Swiss-Prot (94 proteins, 49 organisms):
- Arabidopsis thaliana (Mouse-ear cress): PLIP2, Phospholipase A1 PLIP2, chloroplastic (F4HXL0; physiological direction left-to-right; experimental; PMID:29666162); PLIP1, Phospholipase A1 PLIP1, chloroplastic (Q7Y220; experimental; PMID:28687655); LCAT3, Phospholipase A(1) LCAT3 (Q93V61); PLIP3, Phospholipase A1 PLIP3, chloroplastic (Q940L4; physiological direction left-to-right; experimental; PMID:29666162); DAD1, Phospholipase A(1) DAD1, chloroplastic (Q948R1; physiological direction left-to-right; experimental; PMID:11595796, PMID:19527719); DGL, Galactolipase DONGLE, chloroplastic (Q9MA46; physiological direction left-to-right; experimental; PMID:19527719)
- Escherichia coli: capE, cUMP-AMP-activated phospholipase (Q6XGD4; physiological direction left-to-right; experimental; PMID:30787435)
- Homo sapiens (Human): LPL, Lipoprotein lipase (P06858; experimental; PMID:12032167, PMID:7592706); LIPC, Hepatic triacylglycerol lipase (P11150; experimental; PMID:12032167, PMID:26193433, PMID:7592706); PLAAT3, Phospholipase A and acyltransferase 3 (P53816; physiological direction left-to-right; experimental; PMID:19047760, PMID:19615464, PMID:20837014, PMID:22605381, PMID:22825852, PMID:22923616); PLA2G15, Lysosomal phospholipase A and acyltransferase (Q8NCC3; physiological direction left-to-right; experimental; PMID:30830753); DDHD1, Phospholipase DDHD1 (Q8NEL9; physiological direction left-to-right; experimental; PMID:20359546); ABHD3, Phospholipase ABHD3 (Q8WU67; physiological direction left-to-right; by similarity); PLAAT5, Phospholipase A and acyltransferase 5 (Q96KN8; experimental; PMID:19000777, PMID:22825852); PLAAT1, Phospholipase A and acyltransferase 1 (Q9HDD0; physiological direction left-to-right; experimental; PMID:21880860, PMID:22825852, PMID:27623847); PNPLA8, Calcium-independent phospholipase A2-gamma (Q9NP80; physiological direction left-to-right; experimental; PMID:15908428); PLAAT2, Phospholipase A and acyltransferase 2 (Q9NWW9; physiological direction left-to-right; experimental; PMID:19615464, PMID:22605381, PMID:22825852); PLAAT4, Phospholipase A and acyltransferase 4 (Q9UL19; physiological direction left-to-right; experimental; PMID:19615464, PMID:22605381, PMID:22825852); LIPG, Endothelial lipase (Q9Y5X9; experimental; PMID:12032167)
- Mus musculus (Mouse): Lpl, Lipoprotein lipase (P11152; by similarity); Lipc, Hepatic triacylglycerol lipase (P27656; by similarity); Ddhd1, Phospholipase DDHD1 (Q80YA3; physiological direction left-to-right; by similarity); Pnpla8, Calcium-independent phospholipase A2-gamma (Q8K1N1; physiological direction left-to-right; experimental; PMID:17923475); Plaat3, Phospholipase A and acyltransferase 3 (Q8R3U1; physiological direction left-to-right; experimental; PMID:18614531, PMID:19047760, PMID:19136964); Pla2g15, Lysosomal phospholipase A and acyltransferase (Q8VEB4; physiological direction left-to-right; experimental; PMID:16837646, PMID:27993948, PMID:15294901, PMID:17626977); Abhd3, Phospholipase ABHD3 (Q91ZH7; physiological direction left-to-right; experimental; PMID:21926997); Plaat5, Phospholipase A and acyltransferase 5 (Q9CPX5; experimental; PMID:19000777); Plaat1, Phospholipase A and acyltransferase 1 (Q9QZU4; physiological direction left-to-right; experimental; PMID:21880860); Lipg, Endothelial lipase (Q9WVG5; by similarity)
- Polistes gallicus (Paper wasp): Phospholipase A1 (P83542; experimental; PMID:14572904)
- Polybia paulista (Neotropical social wasp) (Swarm-founding polistine wasp): Phospholipase A1 (A2VBC4; experimental; PMID:17761205)
- Rattus norvegicus (Rat): Plaat1, Phospholipase A and acyltransferase 1 (D2KX21; physiological direction left-to-right; by similarity); Pnpla8, Calcium-independent phospholipase A2-gamma (D3ZRC4; physiological direction left-to-right; by similarity); Lipc, Hepatic triacylglycerol lipase (P07867; experimental; PMID:1531641, PMID:1865764, PMID:6747460, PMID:7074125); Plaat3, Phospholipase A and acyltransferase 3 (P53817; physiological direction left-to-right; experimental; PMID:19047760); Lpl, Lipoprotein lipase (Q06000; by similarity); Plaat5, Phospholipase A and acyltransferase 5 (Q4KLN5; by similarity); Pla2g15, Lysosomal phospholipase A and acyltransferase (Q675A5; physiological direction left-to-right; experimental; PMID:15294901); Lipg, Endothelial lipase (Q8VBX1; by similarity)
- Staphylococcus hyicus: lip, Lipase (P04635; experimental; PMID:2611229)
- Vespa affinis (Lesser banded hornet): Phospholipase A1 1 (P0DMB4; experimental; PMID:23159790); Phospholipase A1 2 (P0DMB5; experimental; PMID:23159790)
- Vespa tropica (Greater banded hornet) (Sphex tropica): Phospholipase A1 VesT1.02 (P0DPT0; experimental; PMID:29605550)
- Vespa velutina (Asian yellow-legged hornet): Phospholipase A1 (C0HLL3; by similarity); Phospholipase A1 verutoxin-1 (P0DMB6; physiological direction left-to-right; experimental; PMID:10484737); Phospholipase A1 verutoxin-2a (P0DMB7; physiological direction left-to-right; experimental; PMID:10484737); Phospholipase A1 verutoxin-2b (P0DMB8; physiological direction left-to-right; experimental; PMID:10484737)
- Vibrio cholerae serotype O1 (strain ATCC 39315 / El Tor Inaba N16961): capV, cGAMP-activated phospholipase (Q9KVG8; physiological direction left-to-right; experimental; PMID:30787435)
- Apoica pallens (Central American paper wasp): Phospholipase A1 (C0HMC9; by similarity)
- Bos taurus (Bovine): DDHD1, Phospholipase DDHD1 (O46606; physiological direction left-to-right; by similarity); LPL, Lipoprotein lipase (P11151; by similarity); ABHD3, Phospholipase ABHD3 (Q0VC00; physiological direction left-to-right; by similarity); LIPC, Hepatic triacylglycerol lipase (Q3SZ79; by similarity); PLA2G15, Lysosomal phospholipase A and acyltransferase (Q8WMP9; physiological direction left-to-right; by similarity)
- Canis lupus familiaris (Dog) (Canis familiaris): PLA2G15, Lysosomal phospholipase A and acyltransferase (Q6XPZ3; physiological direction left-to-right; by similarity)
- Cavia porcellus (Guinea pig): LPL, Lipoprotein lipase (P11153; by similarity)
- Danio rerio (Zebrafish) (Brachydanio rerio): plaat1, Phospholipase A and acyltransferase 1 (A0A0R4IY06; physiological direction left-to-right; by similarity)
- Dinoponera quadriceps (South American ant): Phospholipase A1 (P0DSI2; by similarity)
- Dolichovespula maculata (Bald-faced hornet) (Vespula maculata): Phospholipase A1 2 (P53357; by similarity); Phospholipase A1 1 (Q06478; by similarity)
- Escherichia coli (strain K12): pldA, Phospholipase A1 (P0A921)
- Escherichia coli (strain TW11681): capV, cGAMP-activated phospholipase (P0DTE9; physiological direction left-to-right; by similarity)
- Escherichia coli O157:H7: pldA, Phospholipase A1 (P0A922)
- Felis catus (Cat) (Felis silvestris catus): LPL, Lipoprotein lipase (P55031; by similarity)
- Gallus gallus (Chicken): LPL, Lipoprotein lipase (P11602; by similarity)
- Klebsiella pneumoniae: pldA, Phospholipase A1 (P37446)
- Neisseria meningitidis serogroup B (strain ATCC BAA-335 / MC58): NMB0464, Putative phospholipase A1 (Q9K0U7)
- Oryctolagus cuniculus (Rabbit): LIPC, Hepatic triacylglycerol lipase (O46559; by similarity); PNPLA8, Calcium-independent phospholipase A2-gamma (Q5XTS1; physiological direction left-to-right; by similarity)
- Oryza sativa subsp. indica (Rice): EG1, Phospholipase A1 EG1, chloroplastic/mitochondrial (A2WY00; curator inference)
- Oryza sativa subsp. japonica (Rice): EG1, Phospholipase A1 EG1, chloroplastic/mitochondrial (Q8S1D9; curator inference; PMID:27367609)
- Ovis aries (Sheep): LPL, Lipoprotein lipase (Q29524; by similarity)
- Papio anubis (Olive baboon): LPL, Lipoprotein lipase (P49060; by similarity)
- Polistes annularis (Paper wasp): Phospholipase A1 (Q9U6W0; by similarity)
- Polistes dominula (European paper wasp) (Vespa dominula): Phospholipase A1 4 (Q6Q249; by similarity); Phospholipase A1 3 (Q6Q250; by similarity); Phospholipase A1 2 (Q6Q251; by similarity); Phospholipase A1 1 (Q6Q252; by similarity)
- Pongo abelii (Sumatran orangutan) (Pongo pygmaeus abelii): PLAAT3, Phospholipase A and acyltransferase 3 (Q5R611; physiological direction left-to-right; by similarity)
- Proteus vulgaris: pldA, Phospholipase A1 (P37447)
- Pseudomonas aeruginosa (strain BWHPSA011 / Pa011): capV, cGAMP-activated phospholipase (P0DX85; physiological direction left-to-right; curator inference; PMID:36750095)
- Salmonella typhi: pldA, Phospholipase A1 (P0A232)
- Salmonella typhimurium (strain LT2 / SGSC1412 / ATCC 700720): pldA, Phospholipase A1 (P0A231)
- Serratia liquefaciens: phlA, Extracellular phospholipase A1 (P18952)
- Shigella flexneri: pldA, Phospholipase A1 (P0A923)
- Solenopsis invicta (Red imported fire ant) (Solenopsis wagneri): Phospholipase A1 (Q68KK0; by similarity)
- Sus scrofa (Pig): LPL, Lipoprotein lipase (P49923; by similarity)
- Vespa basalis (Hornet): Phospholipase A1 (A0A0M3KKW3; by similarity)
- Vespa crabro (European hornet): Phospholipase A1 (P0CH87; by similarity)
- Vespa magnifica (Hornet): Probable phospholipase A1 magnifin (P0CH47; by similarity)
- Vespula germanica (German yellow jacket) (Paravespula germanica): Phospholipase A1 (Q3ZU95; by similarity)
- Vespula maculifrons (Eastern yellow jacket) (Wasp): Phospholipase A1 (P51528; by similarity)
- Vespula squamosa (Southern yellow jacket) (Wasp): Phospholipase A1 (P0CH86; by similarity)
- Vespula vulgaris (Yellow jacket) (Wasp): Phospholipase A1 (P49369; by similarity)

Literature: PMID:7074125, PMID:21880860, PMID:1390640
